Target: TBC1D10B
Organism: Homo sapiens
Identifier: Q4KMP7
Protein name: TBC1 domain family member 10B

Regulation collected from pathway and interaction resources:
1. Signalling regulators without a cited paper, each activates TBC1D10B: LYN, PRKCA [Wang]

Intercellular roles and location: intracellular, plasma membrane, transmembrane